GATD1 (Homo sapiens): relations recorded in Comparative Toxicogenomics Database

GATD1 is affected by 2,3,7,8-tetrachlorodibenzodioxine [PMID 21570461, 22298810]; 2-methylcholine [PMID 21179406]; acrylamide [PMID 32763439]; aflatoxin B1 [PMID 27153756]; all-trans-retinoic acid [PMID 23724009]; aristolochic acid A [PMID 33212167]; atrazine [PMID 22378314]; benzo[e]pyrene [PMID 30157460]; bisphenol A [PMID 31601247]; cadmium atom [PMID 35301059]; cisplatin [PMID 27594783]; cobalt dichloride [PMID 19320972]; diazinon [PMID 22964155]; dimethylarsinous acid [PMID 23487506]; doxorubicin [PMID 29803840]; ethanol [PMID 29432896]; ivermectin [PMID 32959892]; lead(0) [PMID 19921347]; methapyrilene [PMID 30157460]; methylarsonous acid [PMID 23487506]; valproic acid [PMID 29154799].